Organism: Homo sapiens

Regulation collected from pathway and interaction resources:
- [this complex] complex activates [this complex] [SIGNOR; PMID 12485996]
- Signalling regulators without a cited paper, each activates [this complex]: FANCD2+FANCI+UBB [KEGG-MEDICUS]

Intercellular roles and location: intracellular

Target: BARD1+BRCA1
Identifier: complex of P38398_Q99728